fucopyranosyl phosphate
Rattus norvegicus, Comparative Toxicogenomics Database, MeSH C081214

Effects on cell and tissue processes:
- [Triclosan affects metabolic process] which results in increased abundance of fucopyranosyl phosphate, in Cecum (PMID 38052405)
